ABI1-EPS8L2-SOS1 complex
Homo sapiens, CORUM

Similarly to eps8, eps8Ls interact with Abi1 and Sos-1; however, only eps8L1 and eps8L2 activate the Rac-GEF activity of Sos-1, and bind to actin in vivo.

Functions: cell surface receptor protein tyrosine kinase signaling pathway; small GTPase-mediated signal transduction; actin cytoskeleton organization
Cell line: 293T cells
Purification: anti tag coimmunoprecipitation
Reference: PMID 14565974

Subunits (3):
- ABI1 (abl interactor 1): Abl interactor 1
- EPS8L2 (EPS8 signaling adaptor L2): Epidermal growth factor receptor kinase substrate 8-like protein 2
- SOS1 (SOS Ras/Rac guanine nucleotide exchange factor 1): Son of sevenless homolog 1
